Organism: Rattus norvegicus
Source: CORUM
Cell line: Hippocampal neurons
Purification: fluorescent resonance energy transfer; fluorescence microscopy
Reference: PMID 16033901

Subunits (3):
- Chrna4 (cholinergic receptor nicotinic alpha 4 subunit): Neuronal acetylcholine receptor subunit alpha-4
- P2rx2 (purinergic receptor P2X 2): P2X purinoceptor 2
- Chrnb2 (cholinergic receptor nicotinic beta 2 subunit): Neuronal acetylcholine receptor subunit beta-2

Complex: Chrna4-Chrnb2-P2rx2 complex
